Curated chemical-gene interactions, Comparative Toxicogenomics Database
Organism: Homo sapiens

The compound results in increased expression of mRNA:
- HMGCR, HMGCS1, PPARA, PPARG (PMID 32407875)

The compound binds to protein:
- PPARG (PMID 32407875)
- SHBG (PMID 25349334)

The compound results in decreased activity of protein:
- HSD3B1 (PMID 37217011)

The compound results in increased activity of protein:
- NR1I3 (PMID 28927721)

Interactions in context:
- the compound promotes the reaction [[Glucose co-treated with Dexamethasone co-treated with 1-Methyl-3-isobutylxanthine co-treated with INS1 protein] results in increased expression of ADIPOQ mRNA] (PMID 32407875)
- the compound promotes the reaction [[Glucose co-treated with Dexamethasone co-treated with 1-Methyl-3-isobutylxanthine co-treated with INS1 protein] results in increased expression of ADIPOQ protein] (PMID 32407875)
- the compound binds to and results in increased activity of ESR1 protein (PMID 16079615)
- the compound binds to and results in increased activity of ESR2 protein (PMID 16079615)
- the compound promotes the reaction [[Glucose co-treated with Dexamethasone co-treated with 1-Methyl-3-isobutylxanthine co-treated with INS1 protein] results in increased expression of FABP4 mRNA] (PMID 32407875)
- the compound promotes the reaction [[Glucose co-treated with Dexamethasone co-treated with 1-Methyl-3-isobutylxanthine co-treated with INS1 protein] results in increased expression of PPARG mRNA] (PMID 32407875)
- the compound promotes the reaction [NCOA2 protein binds to PPARG protein] (PMID 32407875)

Effects on cell and tissue processes:
- the compound promotes the reaction [[Glucose co-treated with Dexamethasone co-treated with 1-Methyl-3-isobutylxanthine co-treated with INS1 protein] results in increased lipid droplet formation], in Bone Marrow, Mesenchymal Stem Cells, Cells, Cultured (PMID 32407875)

Compound: dioxybenzone (MeSH C004839)
